Relations of Homo sapiens ST6GAL2 in HumanCyc, through Pathway Commons
The pairs below are inferred automatically from reactions and complexes. Any citations are for those, not for the pair itself.

ST6GAL2 catalyses a step that follows the step catalysed by CMAS.
ST6GAL2 catalyses a step that precedes the step catalysed by CMPK1 [PMID 11912132]; CMPK2.